CellML model, repository ModelEngineering/ExplorerSB: A Simplified Ventricular Myocyte Model

Publication: PMID 12909250

This version of this model is known to run in both OpenCell and COR. The units have been checked and they are consistent. A generic stimulus protocol has been added to allow the model to simulate trains of action potentials. Although the model does run, the simulation output is still not quite the same as the original published model. The original model authors have been contacted and we will continue to curate the CellML model.
ABSTRACT: In this paper we introduce and study a model for electrical activity of cardiac membrane which incorporates only an inward and an outward current. This model is useful for three reasons: (1) Its simplicity, comparable to the FitzHugh-Nagumo model, makes it useful in numerical simulations, especially in two or three spatial dimensions where numerical efficiency is so important. (2) It can be understood analytically without recourse to numerical simulations. This allows us to determine rather completely how the parameters in the model affect its behavior which in turn provides insight into the effects of the many parameters in more realistic models. (3) It naturally gives rise to a one-dimensional map which specifies the action potential duration as a function of the previous diastolic interval. For certain parameter values, this map exhibits a new phenomenon--subcritical alternans--that does not occur for the commonly used exponential map.
The original paper reference is cited below:
A two-current model for the dynamics of cardiac membrane, Colleen C. Mitchell, David G. Schaeffer, 2003, Bulletin of Mathematical Biology, 65, (5), 767-793. PubMed ID: 12909250

Component J_stim
  values: IstimStart = 0 ms, IstimEnd = 50000 ms, IstimAmplitude = 0.2 per ms, IstimPeriod = 500 ms, IstimPulseDuration = 1 ms
  J_stim = {IstimAmplitude if time >= IstimStart and time <= IstimEnd and time - IstimStart - floor((time - IstimStart) / IstimPeriod) * IstimPeriod <= IstimPulseDuration; otherwise 0}
Component membrane
  values: Vm = 8.20414e-06
  d(Vm)/dtime = J_in + J_out + J_stim
Component J_in
  values: tau_in = 0.3 ms
  J_in = h * Vm^2 * (1 - Vm) / tau_in
Component J_in_h_gate
  values: h = 0.878966, tau_open = 120 ms, tau_close = 150 ms, V_gate = 0.13
  d(h)/dtime = {(1 - h) / tau_open if Vm < V_gate; otherwise (-h) / tau_close}
Component J_out
  values: tau_out = 6 ms
  J_out = -Vm / tau_out